Pathway: L-histidine biosynthesis
Organism: Yersinia pestis bv. Antiqua (strain Nepal516)

Class: Amino-acid biosynthesis

Sub-pathway: L-histidine from 5-phospho-alpha-D-ribose 1-diphosphate
Step 1 of 9: ATP phosphoribosyltransferase, gene hisG (YPN_2430), UniProt Q1CGX2, EC 2.4.2.17
  1-(5-phospho-beta-D-ribosyl)-ATP + diphosphate = 5-phospho-alpha-D-ribose 1-diphosphate + ATP [RHEA:18473]
  Cofactors: Mg(2+)
  Regulation: Feedback inhibited by histidine.
  Location: Cytoplasm
  Function: Catalyzes the condensation of ATP and 5-phosphoribose 1-diphosphate to form N'-(5'-phosphoribosyl)-ATP (PR-ATP). Has a crucial role in the pathway because the rate of histidine biosynthesis seems to be controlled primarily by regulation of HisG enzymatic activity.
  Evidence for the pathway: by sequence model
Step 4 of 9: 1-(5-phosphoribosyl)-5-[(5-phosphoribosylamino)methylideneamino] imidazole-4-carboxamide isomerase, gene hisA (YPN_2436), UniProt Q1CGW6, EC 5.3.1.16
  1-(5-phospho-beta-D-ribosyl)-5-[(5-phospho-beta-D-ribosylamino)methylideneamino]imidazole-4-carboxamide = 5-[(5-phospho-1-deoxy-D-ribulos-1-ylimino)methylamino]-1-(5-phospho-beta-D-ribosyl)imidazole-4-carboxamide [RHEA:15469]
  Location: Cytoplasm
  Evidence for the pathway: by sequence model
Step 5 of 9: Imidazole glycerol phosphate synthase subunit HisF, gene hisF (YPN_2437), UniProt Q1CGW5, EC 4.3.2.10
  5-[(5-phospho-1-deoxy-D-ribulos-1-ylimino)methylamino]-1-(5-phospho-beta-D-ribosyl)imidazole-4-carboxamide + L-glutamine = D-erythro-1-(imidazol-4-yl)glycerol 3-phosphate + 5-amino-1-(5-phospho-beta-D-ribosyl)imidazole-4-carboxamide + L-glutamate + H(+) [RHEA:24793]
  Location: Cytoplasm
  Evidence for the pathway: by sequence model
Step 7 of 9: Histidinol-phosphate aminotransferase, gene hisC (YPN_2432), UniProt Q1CGX0, EC 2.6.1.9
  L-histidinol phosphate + 2-oxoglutarate = 3-(imidazol-4-yl)-2-oxopropyl phosphate + L-glutamate [RHEA:23744]
  Cofactors: pyridoxal 5'-phosphate
  Evidence for the pathway: by sequence model
